Possible Homo sapiens genes, matched automatically to the figure's text: CPT1A, CPT2, CHPT1, SLC25A20, ATP8A2

Caption: Pathways of β-oxidation. β-oxidation is the catabolic pathway that occurs in mitochondria and produces energy from TG hydrolysis. (1) FFA are transformed to Acyl-CoA in cytosol; (2) protein Carnitine Palmitoyl Transferase-1 (CPT1) catalizes the transfer of the acyl group of a long-chain fatty acyl-CoA to carnitine to form acylcarnitines (mainly Palmitoylcarnitine); (3) Carnitine Acyltranferase (CACT) transfers acylcarnitine across outer mitochondrial membrane; (4) Carnitine Palmitoyl Transferase-2 (CPT2) reconverts acylcarnitine in acylCoA and carnitine; (5) Acyl-CoA enters in β-oxidation cycle and is degraded in several Acetyl-CoA molecules; (6) Acetyl-CoA enters in Krebs cycle to produce energy as Adenosine Triphosphate (ATP).
Paper: The Subtle Balance between Lipolysis and Lipogenesis: A Critical Point in Metabolic Homeostasis. Chiara Saponaro, et al. Nutrients. 2015 Nov;7(11):9453-9474. PMC4663603, F5
Pathway figure: Pathways of Beta-oxidation
